Mrps6 (MGI:MGI:2153111)
GO-CAM causal activity model. Organism: Mus musculus.

Other statements:
- Mrps6 (located in mitochondrion (part of brain)) [high throughput direct assay: PMID 14651853]
- Mrps6 (located in mitochondrion (part of liver)) [high throughput direct assay: PMID 14651853]
- Mrps6 (located in mitochondrion (part of metanephros)) [high throughput direct assay: PMID 14651853]
- Mrps6 (located in mitochondrion) [high throughput direct assay: PMID 18614015]